Common upstream regulatory mechanisms, targets and cellular functions of NEIL family
Research progress on the role of the NEIL family in cancer. Yinghan Chen, et al. Front Cell Dev Biol. 2025;13(NA). PMC12320393, F2

Common upstream regulatory mechanisms, targets and cellular functions of NEIL family. In the transcriptional level, promoter methylation, the combination of several proteins and ncRNAs may affect the NEIL family expression. Additionally, ADAR1 edits NEIL1 mRNA after transcription. After translation, a variety of protein modifications such as acetylation, deacetylation, phosphorylation, and ubiquitination affect the activity of NEIL protein. NEIL family also influence the malignant biological behaviors of cancer in several ways. Reducing cell cycle arrest and repairing telomeres are the main approaches to accelerate cell proliferation. In chemotherapy resistance, NEIL1 competes with ICL DNA repair pathway to maintains cisplatin cytotoxicity. NEIL2 promotes ROS repair, besides, loss of NEIL2 leads to disruption of the G1-S phase transition. NEIL3 promoting EMT pathway and ATM/ATR pathway, but inhibiting WRNIP. NEIL family also play a vital role in invasion and migration, apoptosis, and stemness

Candidate Homo sapiens genes, from OCR of the figure and alias matching: MAZ, PARP1, EP300, SNHG3, NEIL3, NEIL1, SP1, NEIL2, SIRT3, TRIM26, WRNIP1, ATR, ATM
